# mmu-miR-2183

Organism: Mus musculus
Source: miRTarBase
Content: experimentally tested microRNA to target interactions; genes are those of the organism named

Weak evidence from HITS-CLIP, PMID 21258322 (3):
Dcx, Gpr165, Smad9

Weak evidence from HITS-CLIP, PMID 23142080 (1):
Ddx6

Weak evidence from HITS-CLIP, PMID 25083871 (5):
- Sp9 (trans-acting transcription factor 9)
- Iffo2 (intermediate filament family orphan 2)
- Braf (B-Raf proto-oncogene, serine/threonine kinase)
- Arhgef3 (Rho guanine nucleotide exchange factor 3)
- Tshz3 (teashirt zinc finger family member 3)
